N-acetyl-L-2-amino-6-oxopimelase (cpd16133) in ModelSEED biochemistry

Formed in:
- Acetyl-CoA + tetrahydrodipicolinate <=> CoA + N-acetyl-L-2-amino-6-oxopimelase (rxn11047)
Consumed in:
- L-Glutamate + N-acetyl-L-2-amino-6-oxopimelase <=> 2-Oxoglutarate + N-acetyl-LL-2,6-diaminopimelate (rxn11155)